Regulated entity: LATS1
Type: protein
Organism: Homo sapiens
Identifier: O95835
Protein name: Serine/threonine-protein kinase LATS1

Curated causal relations that act on it:
- (R)-adrenaline (small molecule) up-regulates LATS1 (indirect).
  Evidence (PMID 23075495; Homo sapiens): On the other hand, galfas-coupled signals, such as epinephrine and glucagon, induce kinase activity of lats1/2, leading to phosphorylation and yap/taz.
- GCG (Pro-glucagon) up-regulates LATS1 (indirect).
  Evidence (PMID 23075495; Homo sapiens): On the other hand, galfas-coupled signals, such as epinephrine and glucagon, induce kinase activity of lats1/2, leading to phosphorylation and yap/taz.
- MOB1A (MOB kinase activator 1A) up-regulates LATS1 by binding.
  Evidence (PMID 21084559; Homo sapiens; Lats1 and Lats2 are nuclear Dbf2-related (NDR) family protein kinases.): Lats1/2 are activated by association with the highly homologous scaffold proteins mps one binder kinase activator-like 1a (mobkl1a) and 1b (mobkl1b), which are collectively referred to as mob1
- MOB1B (MOB kinase activator 1B) up-regulates LATS1 by binding.
  Evidence (PMID 21084559; Homo sapiens; Lats1 and Lats2 are nuclear Dbf2-related (NDR) family protein kinases.): Lats1/2 are activated by association with the highly homologous scaffold proteins mps one binder kinase activator-like 1a (mobkl1a) and 1b (mobkl1b), which are collectively referred to as mob1.
- Mob1 (protein family: MOB1B, MOB1A) up-regulates LATS1 by binding.
  Evidence (PMID 21084559; Homo sapiens; Lats1 and Lats2 are nuclear Dbf2-related (NDR) family protein kinases.): Lats1/2 are activated by association with the highly homologous scaffold proteins mps one binder kinase activator-like 1a (mobkl1a) and 1b (mobkl1b), which are collectively referred to as mob1.
- NF2 (Merlin) up-regulates LATS1 by binding.
  Evidence (PMID 24012335; Homo sapiens; The opposite changes in Lats/YAP and Mst1/2 phosphorylation upon loss of NF2 therefore argue against the generally assumed linear model in which NF2 signals through activation of Mst1/3): As expected, the nf2-/- fc-912 cells were defective in lats1/2 phosphorylation (figure s2e-f). Subcellular fractionation revealed a significant increase of endogenous lats1/2 in the cytoplasmic relative to the membrane fraction in the nf2-/- fc-912 schwann cells compared to the nf2+/+ fh-912 schwann cells (figure 2e). This localization defect was rescued by re-expression of nf2
- CDK1 (Cyclin-dependent kinase 1) up-regulates LATS1 by phosphorylation at Ser613 (EKKQITTsPITVRKN); acting in CyclinB/CDK1.
  Evidence (PMID 12372621; Homo sapiens): Warts is a serine/threonine kinase and a dynamic component of the mitotic apparatus. We have found that cdc2/cyclin b forms a complex with a fraction of warts in the centrosome and phosphorylates the ser613 site of warts during mitosisit can be speculated that phosphorylation of warts by cdc2/cyclin b promotes a protein complex formation on the mitotic apparatus at early mitosis, which may be required for subsequent activation of warts kinase at the metaphase-anaphase transition.
- CyclinB/CDK1 (complex: CDK1, CCNB1) up-regulates LATS1 by phosphorylation at Ser613 (EKKQITTsPITVRKN).
  Evidence (PMID 12372621; Homo sapiens): Warts is a serine/threonine kinase and a dynamic component of the mitotic apparatus. We have found that cdc2/cyclin b forms a complex with a fraction of warts in the centrosome and phosphorylates the ser613 site of warts during mitosisit can be speculated that phosphorylation of warts by cdc2/cyclin b promotes a protein complex formation on the mitotic apparatus at early mitosis, which may be required for subsequent activation of warts kinase at the metaphase-anaphase transition.
- PRKACA (cAMP-dependent protein kinase catalytic subunit alpha) up-regulates LATS1 by phosphorylation.
  Evidence (PMID 23644383; Mus musculus): Here, we show that cyclic amp (camp)-dependent protein kinase (pka) phosphorylates lats and thereby enhances its activity sufficiently to phosphorylate yap on ser381.
- STK3 (Serine/threonine-protein kinase 3) up-regulates LATS1 by phosphorylation at Ser909 (HQRCLAHsLVGTPNY), Thr1079 (EHAFYEFtFRRFFDD).
  Evidence (PMID 15688006; Homo sapiens, HEK-293 cell; Two of these, S909 and T1079, were required for Lats1 activation.): Since the N-terminal half of Lats1 (residues 1–588) was dispensable for the activation of Lats1 by Mst2, mass spectrometry was used to identify phosphorylation sites within the C-terminal domain of Lats1.
- STK3/4 (protein family: STK4, STK3) up-regulates LATS1 by phosphorylation.
  Evidence (PMID 15688006; Homo sapiens, HEK-293 cell; Two of these, S909 and T1079, were required for Lats1 activation.): Since the N-terminal half of Lats1 (residues 1–588) was dispensable for the activation of Lats1 by Mst2, mass spectrometry was used to identify phosphorylation sites within the C-terminal domain of Lats1.
- STK4 (Serine/threonine-protein kinase 4) up-regulates LATS1 by phosphorylation at Thr1079 (EHAFYEFtFRRFFDD), Ser909 (HQRCLAHsLVGTPNY).
  Evidence (PMID 15688006; Homo sapiens): We show that Mst2 and hWW45 interact with each other in human cells and that both Mst2 and Mst1 are able to phosphorylate Lats1 and Lats2, thereby stimulating Lats kinase activity.
- F-actin_assembly (phenotype) down-regulates LATS1 (indirect).
  Evidence (PMID 23450633; Homo sapiens): Ga12/13 recruitment of rho-gefs causes rhoa activation and f-actin assembly, which promotes lats1/lat2 inactivation by an unknown, but myosin-independent mechanism.
- F2R (Proteinase-activated receptor 1) down-regulates LATS1 (indirect).
  Evidence (PMID 22972936; Homo sapiens, HEK-293 cell; Here we report that stimulation of protease-activated receptors (PARs) activates YAP/TAZ by decreasing phosphorylation and increasing nuclear localization.): Par1 acts through g12/13 and rho gtpase to inhibit the lats1/2 kinase.
- lysophosphatidic acids (small molecule) down-regulates LATS1 (indirect).
  Evidence (PMID 22863277; Mus musculus): Serum-borne lysophosphatidic acid (lpa) and sphingosine 1-phosphophate (s1p) act through g12/13-coupled receptors to inhibit the hippo pathway kinases lats1/2, thereby activating yap and taz transcription coactivators, which are oncoproteins repressed by lats1/2.
- sphingosine 1-phosphate (small molecule) down-regulates LATS1 (indirect).
  Evidence (PMID 22863277; Homo sapiens, HEK-293 cell): Serum-borne lysophosphatidic acid (lpa) and sphingosine 1-phosphophate (s1p) act through g12/13-coupled receptors to inhibit the hippo pathway kinases lats1/2, thereby activating yap and taz transcription coactivators, which are oncoproteins repressed by lats1/2.
- DCAF1 (DDB1- and CUL4-associated factor 1) destabilizes LATS1 by binding.
  Evidence (PMID 25026211; Homo sapiens, H-MESO-1 cell): CRL4 DCAF1 ubiquitylates and inhibits Lats.
- PPM1F (Protein phosphatase 1F) down-regulates the activity of LATS1 by dephosphorylation at Thr1079 (EHAFYEFtFRRFFDD).
  Evidence (PMID 30863499; Homo sapiens): POPX2 is capable of dephosphorylating LATS1 at Thr1079 (Figure xref ), which is a residue critical for LATS1 activity. POPX2 might negatively regulate the activities of MST1 and LATS1 through dephosphorylation. We found that POPX2 could dephosphorylate LATS1 on Threonine-1079, leading to inactivation of LATS1 kinase.
- ITCH (E3 ubiquitin-protein ligase Itchy homolog) down-regulates the quantity of LATS1 by destabilization.
  Evidence (PMID 31569999; Homo sapiens, HEK-293T cell): These findings suggest that Galpha13 induced phosphorilation of LATS1 at S909 recruits ITCH to trigger LATS1 degradation, leading to EMT-related phenotypes
- GNA13 (Guanine nucleotide-binding protein subunit alpha-13) down-regulates the activity of LATS1 by phosphorylation at Ser909 (HQRCLAHsLVGTPNY).
  Evidence (PMID 31569999; Homo sapiens, HEK-293T cell): These findings suggest that Galpha13 induced phosphorilation of LATS1 at S909 recruits ITCH to trigger LATS1 degradation, leading to EMT-related phenotypes
- NUAK1 (NUAK family SNF1-like kinase 1) down-regulates LATS1 by phosphorylation at Ser464 (NIPVRSNsFNNPLGN).
  Evidence (PMID 19927127; Homo sapiens): Moreover, we show that nuak1 phosphorylates lats1 at s464 and this has a role in controlling its stabilitycells that constitutively express nuak1 suffer gross aneuploidies and show diminished expression of the genomic stability regulator lats1
- NUAK2 (NUAK family SNF1-like kinase 2) down-regulates LATS1 by phosphorylation at Ser464 (NIPVRSNsFNNPLGN).
  Evidence (PMID 19927127; Homo sapiens): Phosphorylation at ser-464 by nuak1 and nuak2 leads to decreased protein level and is required to regulate cellular senescence and cellular ploidy
- VEPH1 (Ventricular zone-expressed PH domain-containing protein homolog 1) represses the expression of LATS1 by transcriptional regulation (indirect).
  Evidence (PMID 22055343; Homo sapiens, neuron; In the neuronal differentiation): Melted represses warts transcription to disrupt hippo pathway activity and specify rh5 fate wts and melt repress each other s transcription in a double negative, bistable feedback loop that directs robust expression of either rh5 or rh6 in r8
- Cullin4-RBX1-DDB1 (complex: RBX1, CUL4A, DDB1, CRBN) destabilizes LATS1 by ubiquitination.
  Evidence (PMID 25026211; Homo sapiens, H-MESO-1 cell): CRL4 DCAF1 ubiquitylates and inhibits Lats.
- ITCH (E3 ubiquitin-protein ligase Itchy homolog) destabilizes LATS1 by ubiquitination.
  Evidence (PMID 21212414; Homo sapiens): Furthermore, ITCH mediated degradation of LATS1 was associated with enhanced cell growth, induction of epithelial-mesenchymal transition, and increased tumorigenicity. Ubiquitination of LATS1 catalyzed by ITCH stimulated the proteasomal degradation of LATS1.